Type: natural product

Targets:
1. mGlu1 receptor [Grm1] (agonist, full agonist; pKi 5.9-6.4; rat; PMID 7690672, 11080213)
2. mGlu5 receptor [Grm5] (agonist, full agonist; pIC50 5.7; rat; PMID 11080213)

Ligand: ibotenic acid